Causal activity model. Organism: Mus musculus.

1. activity of Large1 [mutant phenotype: PMID 16111892]
   occurs in: retina [PMID 16111892]
   is causally upstream of or within step 2 (glycoprotein biosynthetic process) [mutant phenotype: PMID 16111892]
2. glycoprotein biosynthetic process
3. activity of Large1 [mutant phenotype: PMID 16111892]
   occurs in: retina [PMID 16111892]
   is causally upstream of or within chemical synaptic transmission [mutant phenotype: PMID 16111892]
4. activity of Large1 [mutant phenotype: PMID 16111892]
   is causally upstream of or within synapse organization [mutant phenotype: PMID 16111892]
5. activity of Large1 [mutant phenotype: PMID 16111892]
   is causally upstream of or within retina layer formation [mutant phenotype: PMID 16111892]
6. activity of Large1 [mutant phenotype: PMID 16111892]
   is causally upstream of or within astrocyte differentiation [mutant phenotype: PMID 16111892]
7. activity of Large1 [mutant phenotype: PMID 16111892]
   is causally upstream of or within retina vasculature development in camera-type eye [mutant phenotype: PMID 16111892]
8. activity of Large1 [mutant phenotype: PMID 16111892]
   is causally upstream of or within blood vessel development [mutant phenotype: PMID 16111892]
9. activity of Large1 [mutant phenotype: PMID 16111892]
   is causally upstream of or within skeletal muscle fiber development [mutant phenotype: PMID 16111892]
10. activity of Large1 [mutant phenotype: PMID 16111892]
   is causally upstream of or within cardiac muscle cell development [mutant phenotype: PMID 16111892]
11. activity of Large1 [mutant phenotype: PMID 16111892]
   is causally upstream of or within retina development in camera-type eye [mutant phenotype: PMID 16111892]
Other statements:
- Large1
- astrocyte differentiation
- blood vessel development
- glycoprotein biosynthetic process
- molecular_function
- retina
- retina development in camera-type eye
- retina layer formation
- retina vasculature development in camera-type eye
- synapse organization

Gene products: Large1

Model: Large1 mouse PMID:16111892